Prnd
Organism: Mus musculus
Protein name: Prion-like protein doppel

Ligands in cell-cell communication lists:
Rpsa (Small ribosomal subunit protein uS2): listed by Baccin 2020, OmniPath ligrecextra; most lists have ligand and receptor the other way round; membrane ligand; curators' verdict: not expressed